MNXR134117: carbonyl reductase (NADPH)

Reaction: NADH (MNXM10) + (2E)-but-2-enal (MNXM1364431) + H(+) (MNXM1) = crotyl alcohol (MNXM1106170) + NAD(+) (MNXM8)
Mass and charge balanced.
Compounds:
- NADH (MNXM10; chebi:57945), C21H27N7O14P2, charge -2, SMILES NC(=O)C1=CN([C@@H]2O[C@H](COP(=O)([O-])OP(=O)([O-])OC[C@H]3O[C@@H](N4C=NC5=C4N=CN=C5N)[C@H](O)[C@@H]3O)[C@@H](O)[C@H]2O)C=CC1
- (2E)-but-2-enal (MNXM1364431; chebi:41607), C4H6O, charge 0, SMILES C/C=C/C=O
- H(+) (MNXM1; mnx:PROTON), H, charge 1, SMILES [H+]
- crotyl alcohol (MNXM1106170; chebi:62891), C4H8O, charge 0, SMILES CC=CCO
- NAD(+) (MNXM8; chebi:57540), C21H26N7O14P2, charge -1, SMILES NC(=O)C1=CC=C[N+]([C@@H]2O[C@H](COP(=O)([O-])OP(=O)([O-])OC[C@H]3O[C@@H](N4C=NC5=C4N=CN=C5N)[C@H](O)[C@@H]3O)[C@@H](O)[C@H]2O)=C1
EC numbers: 1.1.1.184 (carbonyl reductase (NADPH))

The same reaction in each source database:
- SABIO-RK 9923: NADH + Crotonaldehyde = NAD+ + 2-Buten-1-ol
